A KEGG ortholog group

[Functional classification]
  KEGG Orthology (KO) > Not Included in Pathway or Brite > Unclassified: signaling and cellular processes > Cell growth

This ortholog is stage III sporulation protein AB.
KEGG ortholog K06391
Symbol: spoIIIAB

[Genes in model organisms]
  Bacillus subtilis subsp. subtilis 168: spoIIIAB
